Relations of Homo sapiens GPCPD1 in HumanCyc, through Pathway Commons
Pathway Commons derived these pairs by rule from the database's reactions. Any PMIDs belong to those reactions, and may not test the pair.

GPCPD1 catalyses a step that precedes the step catalysed by GPAM [PMID 14702039, 18238778, 18667693, 18718904, 19336658]; GPAT2 [PMID 14702039, 18238778, 18667693, 18718904, 19336658]; GPAT3; GPAT4 [PMID 14702039, 17170135, 18238778, 18667693, 18718904]; PGS1; SULT1C3; SULT1E1.
GPCPD1 controls consumption of an sn-glycerol 3-phosphate.
GPCPD1 controls production of alcohol; sn-glycerol 3-phosphate(2-) [PMID 14702039, 18667693].